5-amino-1-(5-phospho-D-ribosyl)imidazole-4-carboxylic acid (Homo sapiens): relations recorded in INOH
These relations were computed from reaction records, so a cited paper may support only one of the underlying steps. Where INOH names a whole class, such as kinases, every member is listed, tested or not.

5-amino-1-(5-phospho-D-ribosyl)imidazole-4-carboxylic acid is produced from carbon dioxide.